C1c-C5a:C8y+*-*+C1d:C1a+O1a-C1a+O5a
KEGG reaction class RC02893 (atom-type changes at the reaction centre, the different atoms and the matched atoms)

[Substrate-product pairs]
2-(alpha-Hydroxyethyl)thiamine diphosphate / (S)-2-Acetolactate

[Reactions]
(S)-2-Acetolactate + Thiamin diphosphate <=> 2-(alpha-Hydroxyethyl)thiamine diphosphate + Pyruvate (R04672)

[Orthologs]
acetolactate synthase I/II/III large subunit [EC:2.2.1.6] (K01652)
acetolactate synthase I/III small subunit [EC:2.2.1.6] (K01653)
acetolactate synthase II small subunit [EC:2.2.1.6] (K11258)
